# [125I][Sar1,Ile8]Ang-II
Type: peptide

Targets:
- AT1 receptor [Agtr1b|Agtr1a] (agonist, partial agonist; pKd 9.4; rat; PMID 7759541)
- AT2 receptor [Agtr2] (agonist, full agonist; pKd 7.8-8.8; rat; PMID 10024318)